Pathway: glycine biosynthesis
Organism: Chloroflexus aurantiacus (strain ATCC 29366 / DSM 635 / J-10-fl)

Class: Amino-acid biosynthesis

Sub-pathway: glycine from L-serine
Step 1 of 1: Serine hydroxymethyltransferase, gene glyA (Caur_2543), UniProt A9WI58, EC 2.1.2.1
  (6R)-5,10-methylene-5,6,7,8-tetrahydrofolate + glycine + H2O = (6S)-5,6,7,8-tetrahydrofolate + L-serine [RHEA:15481]
  Cofactors: pyridoxal 5'-phosphate
  Location: Cytoplasm
  Function: Catalyzes the reversible interconversion of serine and glycine with tetrahydrofolate (THF) serving as the one-carbon carrier. This reaction serves as the major source of one-carbon groups required for the biosynthesis of purines, thymidylate, methionine, and other important biomolecules. Also exhibits THF-independent aldolase activity toward beta-hydroxyamino acids, producing glycine and aldehydes, via a retro-aldol mechanism.
  Evidence for the pathway: by sequence model
